Ortholog: gibberellin receptor GID1
KEGG ortholog K14493
Symbol: GID1
EC: 3.-.-.-

[Pathways]
Plant hormone signal transduction (map04075)

[Genes in model organisms]
Arabidopsis thaliana (thale cress): GID1A, GID1B, GID1C
Oryza sativa japonica (Japanese rice): gid1

[Cross-references]
GO: 0010331

[References]
Ueguchi-Tanaka M et al. GIBBERELLIN INSENSITIVE DWARF1 encodes a soluble receptor for gibberellin. Nature 437:693-8 (2005) doi:10.1038/nature04028
Griffiths J et al. Genetic characterization and functional analysis of the GID1 gibberellin receptors in Arabidopsis. Plant Cell 18:3399-414 (2006) doi:10.1105/tpc.106.047415
